Organisms with evidence: Arabidopsis thaliana
Source: MetaCyc

Reaction steps:
1. (3S)-2,3-epoxy-2,3-dihydrosqualene + H2O => arabidiol (EC 4.2.1.124)
   enzyme: arabidiol synthase [Arabidopsis thaliana], encoded by PEN1 (At4g15340)
2. arabidiol + oxygen + a reduced [NADPH-hemoprotein reductase] => 14-apo-arabidiol + an oxidized [NADPH-hemoprotein reductase] + 2 H2O + (3E)-4,8-dimethylnona-1,3,7-triene (EC 1.14.19.-)
   enzyme: arabidiol lyase [Arabidopsis thaliana], encoded by CYP705A1 (At4g15330)

Genes (2): PEN1, CYP705A1

This is the pathway (3E)-4,8-dimethylnona-1,3,7-triene biosynthesis II

Identifier: PWY-6007
Pathway class: (3E)-4,8-dimethylnona-1,3,7-triene biosynthesis
Linked pathways: (3S)-2,3-epoxy-2,3-dihydrosqualene -> epoxysqualene biosynthesis
Expected taxonomic range: Embryophyta
